Organism: Arabidopsis thaliana
Source: PlantGSEA

Genes (22):
- AOP3 (2-oxoglutarate-dependent dioxygenase)
- APS4 (Pseudouridine synthase/archaeosine transglycosylase-like family protein)
- AT1G33320 (Pyridoxal phosphate (PLP)-dependent transferases superfamily protein)
- AT1G55880 (Pyridoxal-5'-phosphate-dependent enzyme family protein)
- AT2G03770 (P-loop containing nucleoside triphosphate hydrolases superfamily protein)
- AT2G27570 (P-loop containing nucleoside triphosphate hydrolases superfamily protein)
- AT3G45070 (P-loop containing nucleoside triphosphate hydrolases superfamily protein)
- AT4G26280 (P-loop containing nucleoside triphosphate hydrolases superfamily protein)
- AT5G43690 (P-loop containing nucleoside triphosphate hydrolases superfamily protein)
- ATSERAT3;1 (Trimeric LpxA-like enzymes superfamily protein)
- CS26 (cysteine synthase 26)
- CYP79A2 (phenylalanine N-monooxygenase-like protein)
- GSH1 (glutamate-cysteine ligase)
- GSH2 (glutathione synthetase 2)
- MS3 (methionine synthase 3)
- OASA2 (O-acetylserine (thiol) lyase (OAS-TL) isoform A2)
- SERAT1;1 (serine acetyltransferase 1;1)
- SERAT2;1 (serine acetyltransferase 2;1)
- SERAT3;2 (serine acetyltransferase 3;2)
- SOT12 (sulfotransferase 12)
- SOT7 (sulfotransferase 7)
- TGG2 (glucoside glucohydrolase 2)

Set: KEMPEMA_MP_UP
Up-expression levels of glucosinolate-metabolism and primary sulfur-metabolism genes in response to MP (Table 3 PubmedID:17189325)
Collection: Literature
